Organism: Staphylococcus aureus (strain COL)

Sub-pathway: glycine from L-serine
Step 1 of 1: Serine hydroxymethyltransferase, gene glyA (SACOL2105), UniProt Q5HE87, EC 2.1.2.1
  (6R)-5,10-methylene-5,6,7,8-tetrahydrofolate + glycine + H2O = (6S)-5,6,7,8-tetrahydrofolate + L-serine [RHEA:15481]
  Cofactors: pyridoxal 5'-phosphate
  Location: Cytoplasm
  Evidence for the pathway: by sequence model

Pathway: glycine biosynthesis (amino-acid biosynthesis) in Staphylococcus aureus (strain COL).
